MNXR111580: flavanone,2-oxoglutarate:oxygen oxidoreductase (3-hydroxylating)

Reaction: 2-oxoglutarate (MNXM1368744) + butin (MNXM45001) + O2 (MNXM735438) = CO2 (MNXM13) + succinate (MNXM25) + fustin (MNXM737954)
Mass and charge balanced.
Compounds:
- 2-oxoglutarate (MNXM1368744; chebi:16810), C5H4O5, charge -2, SMILES O=C([O-])CCC(=O)C(=O)[O-]
- butin (MNXM45001; chebi:27725), C15H12O5, charge 0, SMILES O=C1C[C@@H](C2=CC(O)=C(O)C=C2)OC2=CC(O)=CC=C12
- O2 (MNXM735438; chebi:15379), O2, charge 0, SMILES O=O
- CO2 (MNXM13; chebi:16526), CO2, charge 0, SMILES O=C=O
- succinate (MNXM25; chebi:30031), C4H4O4, charge -2, SMILES O=C([O-])CCC(=O)[O-]
- fustin (MNXM737954; chebi:5202), C15H12O6, charge 0, SMILES O=C1C2=CC=C(O)C=C2O[C@H](C2=CC(O)=C(O)C=C2)[C@H]1O
EC numbers: 1.14.11.9 (flavanone 3-dioxygenase)

The same reaction in each source database:
- KEGG R07997 (flavanone,2-oxoglutarate:oxygen oxidoreductase (3-hydroxylating)): Butin + 2-Oxoglutarate + Oxygen <=> Fustin + Succinate + CO2
- ModelSEED rxn07787 (flavanone,2-oxoglutarate:oxygen oxidoreductase (3-hydroxylating); R07997): O2 + 2-Oxoglutarate + Butin = CO2 + Succinate + Fustin
